MNXR142611: 1 6 beta glucan synthase

Reaction: UDP (MNXM1102128) + 1 6 beta D Glucan (MNXM165456) = UDP-alpha-D-glucose (MNXM1364019)
Not balanced or not checked.

The same reaction in each source database:
- BiGG 16GS (1 6 beta glucan synthase): H+ + UDP C9H11N2O12P2 + 1 6 beta D Glucan C6H10O5 = UDPglucose
